3alpha,7alpha-Dihydroxy-12-oxo-5beta-cholanate (cpd00949) in ModelSEED biochemistry

formula C24H37O5, charge -1, mass 405.0; SMILES C[C@H](CCC(=O)[O-])[C@H]1CC[C@H]2[C@@H]3[C@H](O)C[C@@H]4C[C@H](O)CC[C@]4(C)[C@H]3CC(=O)[C@]12C; InChIKey MIHNUBCEFJLAGN-DMMBONCOSA-M

Synonyms: 12-dehydrocholate; 3alpha,7alpha-dihydroxy-12-oxo-5beta-cholan-24-oate

KEGG C01292; MetaCyc CPD-345; ChEBI 11901

Formed in:
- NADP + Cholate <=> NADPH + H+ + 3alpha,7alpha-Dihydroxy-12-oxo-5beta-cholanate (rxn02013, EC 1.1.1.176)
- NADP + 3alpha,7alpha,12beta-Trihydroxy-5beta-cholanate <=> NADPH + H+ + 3alpha,7alpha-Dihydroxy-12-oxo-5beta-cholanate (rxn02498, EC 1.1.1.238)
Consumed in:
- NADP + 3alpha,7alpha-Dihydroxy-12-oxo-5beta-cholanate <=> NADPH + H+ + 7,12-dioxo-lithocholate (rxn53580)